Ovarian cancer stem cell (OCSC)-associated signaling pathways
The Cancer Stem Cell Niche in Ovarian Cancer and Its Impact on Immune Surveillance. Srishti Jain, et al. Int J Mol Sci. 2021 Apr;22(8):4091. PMC8071330, F3

Ovarian cancer stem cell (OCSC)-associated signaling pathways. OCSC signaling pathways involved in the generation and maintenance of OCSCs including the Notch pathway [,], Wnt signaling pathway [,], JAK2/STAT3 pathway [,,], PI3K/PTEN/AKT pathway [], Hippo pathway [], NF-κB [,] and the Hedgehog pathway []. NICD—intracellular domain of Notch protein; LRP—low-density lipoprotein-related protein; JAK—Janus kinase, STAT—signal transducer and activator of transcription proteins; PI3K—phosphatidylinositol 3-kinase, PTEN—phosphatidylinositol 3,4,5—triphosphate 3-phosphatase, AKT/PKB—protein kinase B; YAP—Yes-associated protein; NF-κB—nuclear factor kappa B.

Candidate Homo sapiens genes, from OCR of the figure and alias matching: NOTCH3, JAK2, STAT3, LRP6, LRP5, CTNNB1, SMO, GLI1, PTEN, PTCH1
